Protein ubiquitination in Rattus norvegicus (Rat) (part 5 of 5)

Class: Protein modification

Member: E3 ubiquitin-protein ligase TRIM11, gene Trim11, UniProt B1H278, EC 2.3.2.27
  S-ubiquitinyl-[E2 ubiquitin-conjugating enzyme]-L-cysteine + [acceptor protein]-L-lysine = [E2 ubiquitin-conjugating enzyme]-L-cysteine + N(6)-ubiquitinyl-[acceptor protein]-L-lysine.
  Location: Cytoplasm. Nucleus
  Function: E3 ubiquitin-protein ligase that promotes the degradation of insoluble ubiquitinated proteins, including insoluble PAX6, poly-Gln repeat expanded HTT and poly-Ala repeat expanded ARX (By similarity). Mediates PAX6 ubiquitination leading to proteasomal degradation, thereby modulating cortical neurogenesis (By similarity). May also inhibit PAX6 transcriptional activity, possibly in part by preventing the binding of PAX6 to its consensus sequences (By similarity). May contribute to the regulation of the intracellular level of HN (humanin) or HN-containing proteins through the proteasomal degradation pathway (By similarity). Mediates MED15 ubiquitination leading to proteasomal degradation (By similarity). May contribute to the innate restriction of retroviruses (By similarity). Upon overexpression, reduces HIV-1 and murine leukemia virus infectivity, by suppressing viral gene expression (By similarity). Antiviral activity depends on a functional E3 ubiquitin-protein ligase domain (By similarity). May regulate TRIM5 turnover via the proteasome pathway, thus counteracting the TRIM5-mediated cross-species restriction of retroviral infection at early stages of the retroviral life cycle (By similarity). Acts as an inhibitor of the AIM2 inflammasome by promoting autophagy-dependent degradation of AIM2 (By similarity). Mechanistically, undergoes autoubiquitination upon DNA stimulation, promoting interaction with AIM2 and SQSTM1/p62, leading to AIM2 recruitment to autophagosomes (By similarity).
  Evidence for the pathway: by similarity
Member: E3 ubiquitin-protein ligase TRIM13, gene Trim13, UniProt Q5M7V1, EC 2.3.2.27
  S-ubiquitinyl-[E2 ubiquitin-conjugating enzyme]-L-cysteine + [acceptor protein]-L-lysine = [E2 ubiquitin-conjugating enzyme]-L-cysteine + N(6)-ubiquitinyl-[acceptor protein]-L-lysine.
  Location: Endoplasmic reticulum membrane; Single-pass membrane protein
  Evidence for the pathway: by similarity
Member: E3 ubiquitin-protein ligase TRIM17, gene Trim17, UniProt Q9WV59, EC 2.3.2.27
  S-ubiquitinyl-[E2 ubiquitin-conjugating enzyme]-L-cysteine + [acceptor protein]-L-lysine = [E2 ubiquitin-conjugating enzyme]-L-cysteine + N(6)-ubiquitinyl-[acceptor protein]-L-lysine.
  Location: Cytoplasm. Lysosome
Member: Tripartite motif-containing protein 2, gene Trim2, UniProt D3ZQG6, EC 2.3.2.27
  S-ubiquitinyl-[E2 ubiquitin-conjugating enzyme]-L-cysteine + [acceptor protein]-L-lysine = [E2 ubiquitin-conjugating enzyme]-L-cysteine + N(6)-ubiquitinyl-[acceptor protein]-L-lysine.
  Function: UBE2D1-dependent E3 ubiquitin-protein ligase that mediates the ubiquitination of NEFL and of phosphorylated BCL2L11. Plays a neuroprotective function. May play a role in neuronal rapid ischemic tolerance. Plays a role in antiviral immunity and limits New World arenavirus infection independently of its ubiquitin ligase activity.
Member: E3 ubiquitin-protein ligase TRIM23, gene Trim23, UniProt P36407, EC 2.3.2.27
  S-ubiquitinyl-[E2 ubiquitin-conjugating enzyme]-L-cysteine + [acceptor protein]-L-lysine = [E2 ubiquitin-conjugating enzyme]-L-cysteine + N(6)-ubiquitinyl-[acceptor protein]-L-lysine.
  Location: Cytoplasm. Endomembrane system. Golgi apparatus membrane. Lysosome membrane
Member: E3 ubiquitin-protein ligase TRIM35, gene Trim35, UniProt Q5RKG6, EC 2.3.2.27
  S-ubiquitinyl-[E2 ubiquitin-conjugating enzyme]-L-cysteine + [acceptor protein]-L-lysine = [E2 ubiquitin-conjugating enzyme]-L-cysteine + N(6)-ubiquitinyl-[acceptor protein]-L-lysine.
  Location: Cytoplasm. Nucleus
Member: E3 ubiquitin-protein ligase TRIM39, gene Trim39, UniProt Q6MFZ5, EC 2.3.2.27
  S-ubiquitinyl-[E2 ubiquitin-conjugating enzyme]-L-cysteine + [acceptor protein]-L-lysine = [E2 ubiquitin-conjugating enzyme]-L-cysteine + N(6)-ubiquitinyl-[acceptor protein]-L-lysine.
  Location: Cytoplasm, cytosol. Mitochondrion. Nucleus
Member: E3 ubiquitin-protein ligase TRIM63, gene Trim63, UniProt Q91Z63, EC 2.3.2.27
  S-ubiquitinyl-[E2 ubiquitin-conjugating enzyme]-L-cysteine + [acceptor protein]-L-lysine = [E2 ubiquitin-conjugating enzyme]-L-cysteine + N(6)-ubiquitinyl-[acceptor protein]-L-lysine.
  Location: Cytoplasm. Nucleus. Cytoplasm, myofibril, sarcomere, M line. Cytoplasm, myofibril, sarcomere, Z line
  Function: E3 ubiquitin ligase. Mediates the ubiquitination and subsequent proteasomal degradation of CKM, GMEB1 and HIBADH. Regulates the proteasomal degradation of muscle proteins under amino acid starvation, where muscle protein is catabolized to provide other organs with amino acids. Inhibits de novo skeletal muscle protein synthesis under amino acid starvation. Regulates proteasomal degradation of cardiac troponin I/TNNI3 and probably of other sarcomeric-associated proteins. May play a role in striated muscle atrophy and hypertrophy by regulating an anti-hypertrophic PKC-mediated signaling pathway. May regulate the organization of myofibrils through TTN in muscle cells.
Member: E3 ubiquitin-protein ligase TRIM69, gene Trim69, UniProt Q5BK82, EC 2.3.2.27
  S-ubiquitinyl-[E2 ubiquitin-conjugating enzyme]-L-cysteine + [acceptor protein]-L-lysine = [E2 ubiquitin-conjugating enzyme]-L-cysteine + N(6)-ubiquitinyl-[acceptor protein]-L-lysine.
  Location: Cytoplasm. Nucleus. Nucleus speckle. Cytoplasm, cytoskeleton, microtubule organizing center, centrosome
  Evidence for the pathway: by similarity
Member: E3 ubiquitin-protein ligase TRIM71, gene Trim71, UniProt D3ZVM4, EC 2.3.2.27
  S-ubiquitinyl-[E2 ubiquitin-conjugating enzyme]-L-cysteine + [acceptor protein]-L-lysine = [E2 ubiquitin-conjugating enzyme]-L-cysteine + N(6)-ubiquitinyl-[acceptor protein]-L-lysine.
  Location: Cytoplasm, P-body
  Function: E3 ubiquitin-protein ligase that cooperates with the microRNAs (miRNAs) machinery and promotes embryonic stem cells proliferation and maintenance (By similarity). Binds to miRNAs and associates with AGO2, participating in post-transcriptional repression of transcripts such as CDKN1A (By similarity). In addition, participates in post-transcriptional mRNA repression in a miRNA independent mechanism (By similarity). Facilitates the G1-S transition to promote rapid embryonic stem cell self-renewal by repressing CDKN1A expression. Required to maintain proliferation and prevent premature differentiation of neural progenitor cells during early neural development: positively regulates FGF signaling by controlling the stability of SHCBP1 (By similarity). Specific regulator of miRNA biogenesis. Binds to miRNA MIR29A hairpin and postranscriptionally modulates MIR29A levels, which indirectly regulates TET proteins expression (By similarity).
Member: Tripartite motif-containing protein 72, gene Trim72, UniProt A0JPQ4, EC 2.3.2.27
  S-ubiquitinyl-[E2 ubiquitin-conjugating enzyme]-L-cysteine + [acceptor protein]-L-lysine = [E2 ubiquitin-conjugating enzyme]-L-cysteine + N(6)-ubiquitinyl-[acceptor protein]-L-lysine.
  Regulation: Specifically binds phosphatidylserine (By similarity). The binding to phospholipids enhances ubiquitination activity (By similarity).
  Location: Cell membrane, sarcolemma. Cytoplasmic vesicle membrane
  Function: Muscle-specific E3 ubiquitin-protein ligase that plays a central role in cell membrane repair by nucleating the assembly of the repair machinery at injury sites (By similarity). Its ubiquitination activity is mediated by E2 ubiquitin-conjugating enzymes UBE2D1, UBE2D2 and UBE2D3 (By similarity). Acts as a sensor of oxidation: upon membrane damage, entry of extracellular oxidative environment results in disulfide bond formation and homooligomerization at the injury site (By similarity). This oligomerization acts as a nucleation site for recruitment of TRIM72-containing vesicles to the injury site, leading to membrane patch formation (By similarity). Probably acts upstream of the Ca(2+)-dependent membrane resealing process (By similarity). Required for transport of DYSF to sites of cell injury during repair patch formation (By similarity). Regulates membrane budding and exocytosis (By similarity). May be involved in the regulation of the mobility of KCNB1-containing endocytic vesicles (By similarity).
  Evidence for the pathway: by similarity
Member: E3 ubiquitin-protein ligase TRIM9, gene Trim9, UniProt Q91ZY8, EC 2.3.2.27
  S-ubiquitinyl-[E2 ubiquitin-conjugating enzyme]-L-cysteine + [acceptor protein]-L-lysine = [E2 ubiquitin-conjugating enzyme]-L-cysteine + N(6)-ubiquitinyl-[acceptor protein]-L-lysine.
  Location: Cytoplasmic vesicle, secretory vesicle, synaptic vesicle. Synapse. Cytoplasm, cytoskeleton. Cytoplasm. Cell projection, dendrite
  Function: E3 ubiquitin-protein ligase which ubiquitinates itself in cooperation with an E2 enzyme UBE2D2/UBC4 and serves as a targeting signal for proteasomal degradation (By similarity). Regulates filopodial dynamics in brain by promoting the ubiquitination and degradation of actin polymerase VASP; this activity is antagonized by TRIM67 (By similarity). May play a role in regulation of neuronal functions and may also participate in the formation or breakdown of abnormal inclusions in neurodegenerative disorders. May act as a regulator of synaptic vesicle exocytosis by controlling the availability of SNAP25 for the SNARE complex formation.
  Evidence for the pathway: by similarity
Member: E3 ubiquitin-protein ligase TRIP12, gene Trip12, UniProt F1LP64, EC 2.3.2.26
  S-ubiquitinyl-[E2 ubiquitin-conjugating enzyme]-L-cysteine + [acceptor protein]-L-lysine = [E2 ubiquitin-conjugating enzyme]-L-cysteine + N(6)-ubiquitinyl-[acceptor protein]-L-lysine.
  Regulation: Preferentially modifies 'Lys-29' in the proximal ubiquitin in a 'Lys-48'-linked di-ubiquitin chain.
  Location: Nucleus, nucleoplasm. Nucleus. Chromosome
  Evidence for the pathway: by similarity
Member: E3 ubiquitin-protein ligase TTC3, gene Ttc3, UniProt D3ZSP7, EC 2.3.2.27
  S-ubiquitinyl-[E2 ubiquitin-conjugating enzyme]-L-cysteine + [acceptor protein]-L-lysine = [E2 ubiquitin-conjugating enzyme]-L-cysteine + N(6)-ubiquitinyl-[acceptor protein]-L-lysine.
  Location: Nucleus. Cytoplasm. Golgi apparatus
  Function: E3 ubiquitin-protein ligase which catalyzes the formation of 'Lys-48'-polyubiquitin chains (By similarity). Mediates the ubiquitination and subsequent degradation of phosphorylated Akt (AKT1, AKT2 and AKT3) in the nucleus (By similarity). Acts as a terminal regulator of Akt signaling after activation; its phosphorylation by Akt, which is a prerequisite for ubiquitin ligase activity, suggests the existence of a regulation mechanism required to control Akt levels after activation (By similarity). Positively regulates TGFB1-induced epithelial-mesenchymal transition and myofibroblast differentiation by mediating the ubiquitination and subsequent degradation of SMURF2 (By similarity). Regulates neuronal differentiation by regulating actin remodeling and Golgi organization via a signaling cascade involving RHOA, CIT and ROCK (PubMed:24695496). Inhibits cell proliferation (By similarity).
  Evidence for the pathway: by similarity
Member: Ubiquitin-like modifier-activating enzyme 1, gene Uba1, UniProt Q5U300, EC 6.2.1.45
  ATP + ubiquitin + [E1 ubiquitin-activating enzyme]-L-cysteine = AMP + diphosphate + S-ubiquitinyl-[E1 ubiquitin-activating enzyme]-L-cysteine.
  Location: Cytoplasm. Mitochondrion. Nucleus
  Function: Catalyzes the first step in ubiquitin conjugation to mark cellular proteins for degradation through the ubiquitin-proteasome system. Activates ubiquitin by first adenylating its C-terminal glycine residue with ATP, and thereafter linking this residue to the side chain of a cysteine residue in E1, yielding a ubiquitin-E1 thioester and free AMP. Essential for the formation of radiation-induced foci, timely DNA repair and for response to replication stress. Promotes the recruitment of TP53BP1 and BRCA1 at DNA damage sites.
  Evidence for the pathway: by similarity
Member: Ubiquitin-associated domain-containing protein 1, gene Ubac1, UniProt Q5XIR9
  Location: Cytoplasm
  Function: Non-catalytic component of the KPC complex, a E3 ubiquitin-protein ligase complex that mediates polyubiquitination of target proteins, such as CDKN1B and NFKB1. The KPC complex catalyzes polyubiquitination and proteasome-mediated degradation of CDKN1B during G1 phase of the cell cycle. The KPC complex also acts as a key regulator of the NF-kappa-B signaling by promoting maturation of the NFKB1 component of NF-kappa-B by catalyzing ubiquitination of the NFKB1 p105 precursor. Within the KPC complex, UBAC1 acts as an adapter that promotes the transfer of target proteins that have been polyubiquitinated by RNF123/KPC1 to the 26S proteasome.
  Evidence for the pathway: by similarity
Member: Ubiquitin-conjugating enzyme E2 B, gene Ube2b, UniProt P63149, EC 2.3.2.23
  S-ubiquitinyl-[E1 ubiquitin-activating enzyme]-L-cysteine + [E2 ubiquitin-conjugating enzyme]-L-cysteine = [E1 ubiquitin-activating enzyme]-L-cysteine + S-ubiquitinyl-[E2 ubiquitin-conjugating enzyme]-L-cysteine.
  Location: Cell membrane. Nucleus
  Evidence for the pathway: by similarity
Member: Ubiquitin-conjugating enzyme E2 D1, gene Ube2d1, UniProt D3ZDK2, EC 2.3.2.23, 2.3.2.24
  S-ubiquitinyl-[E1 ubiquitin-activating enzyme]-L-cysteine + [E2 ubiquitin-conjugating enzyme]-L-cysteine = [E1 ubiquitin-activating enzyme]-L-cysteine + S-ubiquitinyl-[E2 ubiquitin-conjugating enzyme]-L-cysteine.
  S-ubiquitinyl-[E1 ubiquitin-activating enzyme]-L-cysteine + [acceptor protein]-L-lysine = [E1 ubiquitin-activating enzyme]-L-cysteine + N(6)-monoubiquitinyl-[acceptor protein]-L-lysine.
  Location: Cytoplasm
  Evidence for the pathway: by sequence model
Member: Ubiquitin-conjugating enzyme E2 D2, gene Ube2d2, UniProt P62839, EC 2.3.2.23, 2.3.2.24
  S-ubiquitinyl-[E1 ubiquitin-activating enzyme]-L-cysteine + [E2 ubiquitin-conjugating enzyme]-L-cysteine = [E1 ubiquitin-activating enzyme]-L-cysteine + S-ubiquitinyl-[E2 ubiquitin-conjugating enzyme]-L-cysteine.
  S-ubiquitinyl-[E1 ubiquitin-activating enzyme]-L-cysteine + [acceptor protein]-L-lysine = [E1 ubiquitin-activating enzyme]-L-cysteine + N(6)-monoubiquitinyl-[acceptor protein]-L-lysine.
  Function: E2 ubiquitin-conjugating enzyme that accepts ubiquitin from the ubiquitin-activating enzyme E1 and transfers it to a E3 ubiquitin-protein ligase (By similarity). Catalyzes 'Lys-48'-linked polyubiquitination (By similarity). Mediates the selective degradation of short-lived and abnormal proteins (By similarity). Functions in the E6/E6-AP-induced ubiquitination of p53/TP53 (By similarity). Mediates ubiquitination of PEX5 and SQSTM1 and autoubiquitination of STUB1 and TRAF6 (PubMed:18359941). Involved in the signal-induced conjugation and subsequent degradation of NFKBIA, FBXW2-mediated GCM1 ubiquitination and degradation, MDM2-dependent degradation of p53/TP53 and the activation of MAVS in the mitochondria by RIGI in response to viral infection (By similarity). Essential for viral activation of IRF3 (By similarity).
  Evidence for the pathway: by sequence model
Member: Ubiquitin-conjugating enzyme E2 D2B, gene Ube2d2b, UniProt P70711, EC 2.3.2.23
  S-ubiquitinyl-[E1 ubiquitin-activating enzyme]-L-cysteine + [E2 ubiquitin-conjugating enzyme]-L-cysteine = [E1 ubiquitin-activating enzyme]-L-cysteine + S-ubiquitinyl-[E2 ubiquitin-conjugating enzyme]-L-cysteine.
  Evidence for the pathway: by sequence model
Member: Ubiquitin-conjugating enzyme E2 D3, gene Ube2d3, UniProt P61078, EC 2.3.2.23, 2.3.2.24
  S-ubiquitinyl-[E1 ubiquitin-activating enzyme]-L-cysteine + [E2 ubiquitin-conjugating enzyme]-L-cysteine = [E1 ubiquitin-activating enzyme]-L-cysteine + S-ubiquitinyl-[E2 ubiquitin-conjugating enzyme]-L-cysteine.
  S-ubiquitinyl-[E1 ubiquitin-activating enzyme]-L-cysteine + [acceptor protein]-L-lysine = [E1 ubiquitin-activating enzyme]-L-cysteine + N(6)-monoubiquitinyl-[acceptor protein]-L-lysine.
  Regulation: In oocytes and preimplantation embryos, E2 ubiquitin-protein transferase activity is inhibited by cytoplasmic lattices, which trap UBE2D3 in a compact autoinhibited conformation.
  Location: Cell membrane; Peripheral membrane protein. Endosome membrane; Peripheral membrane protein
  Evidence for the pathway: by sequence model
Member: Ubiquitin-conjugating enzyme E2 G1, gene Ube2g1, UniProt P62255, EC 2.3.2.23
  S-ubiquitinyl-[E1 ubiquitin-activating enzyme]-L-cysteine + [E2 ubiquitin-conjugating enzyme]-L-cysteine = [E1 ubiquitin-activating enzyme]-L-cysteine + S-ubiquitinyl-[E2 ubiquitin-conjugating enzyme]-L-cysteine.
  Evidence for the pathway: by sequence model
Member: Ubiquitin/ISG15-conjugating enzyme E2 L6, gene Ube2l6, UniProt Q4V8J2, EC 2.3.2.23
  S-ubiquitinyl-[E1 ubiquitin-activating enzyme]-L-cysteine + [E2 ubiquitin-conjugating enzyme]-L-cysteine = [E1 ubiquitin-activating enzyme]-L-cysteine + S-ubiquitinyl-[E2 ubiquitin-conjugating enzyme]-L-cysteine.
  Evidence for the pathway: by sequence model
Member: Ubiquitin-conjugating enzyme E2 N, gene Ube2n, UniProt Q9EQX9, EC 2.3.2.23
  S-ubiquitinyl-[E1 ubiquitin-activating enzyme]-L-cysteine + [E2 ubiquitin-conjugating enzyme]-L-cysteine = [E1 ubiquitin-activating enzyme]-L-cysteine + S-ubiquitinyl-[E2 ubiquitin-conjugating enzyme]-L-cysteine.
  Regulation: Activity is inhibited by binding to OTUB1, which prevents 'Lys-63'-linked polyubiquitination (By similarity). Activity is inhibited by GPS2, leading to prevent 'Lys-63'-linked polyubiquitination (By similarity).
  Function: The UBE2V1-UBE2N and UBE2V2-UBE2N heterodimers catalyze the synthesis of non-canonical 'Lys-63'-linked polyubiquitin chains. This type of polyubiquitination does not lead to protein degradation by the proteasome. Mediates transcriptional activation of target genes. Plays a role in the control of progress through the cell cycle and differentiation. Plays a role in the error-free DNA repair pathway and contributes to the survival of cells after DNA damage. Acts together with the E3 ligases, HLTF and SHPRH, in the 'Lys-63'-linked poly-ubiquitination of PCNA upon genotoxic stress, which is required for DNA repair. Appears to act together with E3 ligase RNF5 in the 'Lys-63'-linked polyubiquitination of JKAMP thereby regulating JKAMP function by decreasing its association with components of the proteasome and ERAD. Promotes TRIM5 capsid-specific restriction activity and the UBE2V1-UBE2N heterodimer acts in concert with TRIM5 to generate 'Lys-63'-linked polyubiquitin chains which activate the MAP3K7/TAK1 complex which in turn results in the induction and expression of NF-kappa-B and MAPK-responsive inflammatory genes. Together with RNF135 and UB2V1, catalyzes the viral RNA-dependent 'Lys-63'-linked polyubiquitination of RIGI to activate the downstream signaling pathway that leads to interferon beta production (By similarity). UBE2V1-UBE2N together with TRAF3IP2 E3 ubiquitin ligase mediate 'Lys-63'-linked polyubiquitination of TRAF6, a component of IL17A-mediated signaling pathway.
  Evidence for the pathway: by sequence model
Member: Ubiquitin-conjugating enzyme E2 S, gene Ube2s, UniProt B5DFI8, EC 2.3.2.23
  S-ubiquitinyl-[E1 ubiquitin-activating enzyme]-L-cysteine + [E2 ubiquitin-conjugating enzyme]-L-cysteine = [E1 ubiquitin-activating enzyme]-L-cysteine + S-ubiquitinyl-[E2 ubiquitin-conjugating enzyme]-L-cysteine.
  Function: Accepts ubiquitin from the E1 complex and catalyzes its covalent attachment to other proteins. Catalyzes 'Lys-11'-linked polyubiquitination. Acts as an essential factor of the anaphase promoting complex/cyclosome (APC/C), a cell cycle-regulated ubiquitin ligase that controls progression through mitosis. Acts by specifically elongating 'Lys-11'-linked polyubiquitin chains initiated by the E2 enzyme UBE2C/UBCH10 on APC/C substrates, enhancing the degradation of APC/C substrates by the proteasome and promoting mitotic exit. Also acts by elongating ubiquitin chains initiated by the E2 enzyme UBE2D1/UBCH5 in vitro; it is however unclear whether UBE2D1/UBCH5 acts as an E2 enzyme for the APC/C in vivo. Also involved in ubiquitination and subsequent degradation of VHL, resulting in an accumulation of HIF1A. In vitro able to promote polyubiquitination using all 7 ubiquitin Lys residues, except 'Lys-48'-linked polyubiquitination.
  Evidence for the pathway: by sequence model
Member: Ubiquitin-conjugating enzyme E2 W, gene Ube2w, UniProt B5DEI4, EC 2.3.2.25, 2.3.2.23
  S-ubiquitinyl-[E1 ubiquitin-activating enzyme]-L-cysteine + [E2 ubiquitin-conjugating enzyme]-L-cysteine = [E1 ubiquitin-activating enzyme]-L-cysteine + S-ubiquitinyl-[E2 ubiquitin-conjugating enzyme]-L-cysteine.
  S-ubiquitinyl-[E1 ubiquitin-activating enzyme]-L-cysteine + [acceptor protein]-N-terminal-amino acid = [E1 ubiquitin-activating enzyme]-L-cysteine + N-terminal-ubiquitinyl-[acceptor protein].
  Location: Nucleus
  Evidence for the pathway: by sequence model
Member: Ubiquitin-conjugating enzyme E2 Z, gene Ube2z, UniProt Q3B7D1, EC 2.3.2.23
  S-ubiquitinyl-[E1 ubiquitin-activating enzyme]-L-cysteine + [E2 ubiquitin-conjugating enzyme]-L-cysteine = [E1 ubiquitin-activating enzyme]-L-cysteine + S-ubiquitinyl-[E2 ubiquitin-conjugating enzyme]-L-cysteine.
  Location: Cytoplasm. Nucleus
  Evidence for the pathway: by sequence model
Member: E3 ubiquitin-protein ligase E3D, gene Ube3d, UniProt Q3T1H6, EC 2.3.2.26
  S-ubiquitinyl-[E2 ubiquitin-conjugating enzyme]-L-cysteine + [acceptor protein]-L-lysine = [E2 ubiquitin-conjugating enzyme]-L-cysteine + N(6)-ubiquitinyl-[acceptor protein]-L-lysine.
  Location: Cytoplasm
  Evidence for the pathway: by similarity
Member: Ubiquitin conjugation factor E4 A, gene Ube4a, UniProt Q6P7A2, EC 2.3.2.27
  S-ubiquitinyl-[E2 ubiquitin-conjugating enzyme]-L-cysteine + [acceptor protein]-L-lysine = [E2 ubiquitin-conjugating enzyme]-L-cysteine + N(6)-ubiquitinyl-[acceptor protein]-L-lysine.
  Location: Cytoplasm
  Function: Ubiquitin-protein ligase that probably functions as an E3 ligase in conjunction with specific E1 and E2 ligases. May also function as an E4 ligase mediating the assembly of polyubiquitin chains on substrates ubiquitinated by another E3 ubiquitin ligase. Mediates 'Lys-48'-linked polyubiquitination of substrates.
  Evidence for the pathway: by similarity
Member: E3 ubiquitin-protein ligase UBR4, gene Ubr4, UniProt Q2TL32, EC 2.3.2.27
  S-ubiquitinyl-[E2 ubiquitin-conjugating enzyme]-L-cysteine + [acceptor protein]-L-lysine = [E2 ubiquitin-conjugating enzyme]-L-cysteine + N(6)-ubiquitinyl-[acceptor protein]-L-lysine.
  Location: Cytoplasm. Cytoplasm, cytoskeleton. Endosome. Nucleus
  Function: E3 ubiquitin-protein ligase involved in different protein quality control pathways in the cytoplasm (By similarity). Component of the N-end rule pathway: ubiquitinates proteins bearing specific N-terminal residues that are destabilizing according to the N-end rule, leading to their degradation (By similarity). Recognizes both type-1 and type-2 N-degrons, containing positively charged amino acids (Arg, Lys and His) and bulky and hydrophobic amino acids, respectively (By similarity). Does not ubiquitinate proteins that are acetylated at the N-terminus (By similarity). Together with UBR5, part of a cytoplasm protein quality control pathway that prevents protein aggregation by catalyzing assembly of heterotypic 'Lys-11'-/'Lys-48'-linked branched ubiquitin chains on aggregated proteins, leading to substrate recognition by the segregase p97/VCP and degradation by the proteasome: UBR4 probably synthesizes mixed chains containing multiple linkages, while UBR5 is likely branching multiple 'Lys-48'-linked chains of substrates initially modified (By similarity). Together with KCMF1, part of a protein quality control pathway that catalyzes ubiquitination and degradation of proteins that have been oxidized in response to reactive oxygen species (ROS): recognizes proteins with an Arg-CysO3(H) degron at the N-terminus, and mediates assembly of heterotypic 'Lys-63'-/'Lys-27'-linked branched ubiquitin chains on oxidized proteins, leading to their degradation by autophagy (By similarity). Catalytic component of the silencing factor of the integrated stress response (SIFI) complex, a multiprotein complex that turns off the mitochondrial stress response after a specific stress event has been resolved (By similarity). The SIFI complex ubiquitinates and degrades (1) components of the HRI-mediated signaling of the integrated stress response, such as DELE1 and EIF2AK1/HRI, as well as (2) unimported mitochondrial precursors such as ABHD10 (By similarity). Within the SIFI complex, UBR4 initiates ubiquitin chains that are further elongated or branched by KCMF1 (By similarity). Mediates ubiquitination of ACLY, leading to its subsequent degradation (By similarity). Together with clathrin, forms meshwork structures involved in membrane morphogenesis and cytoskeletal organization (By similarity).
  Evidence for the pathway: by similarity
Member: E3 ubiquitin-protein ligase UBR5, gene Ubr5, UniProt Q62671, EC 2.3.2.26
  S-ubiquitinyl-[E2 ubiquitin-conjugating enzyme]-L-cysteine + [acceptor protein]-L-lysine = [E2 ubiquitin-conjugating enzyme]-L-cysteine + N(6)-ubiquitinyl-[acceptor protein]-L-lysine.
  Location: Nucleus. Cytoplasm
  Evidence for the pathway: by similarity
Member: E3 ubiquitin-protein ligase UHRF1, gene Uhrf1, UniProt Q7TPK1, EC 2.3.2.27
  S-ubiquitinyl-[E2 ubiquitin-conjugating enzyme]-L-cysteine + [acceptor protein]-L-lysine = [E2 ubiquitin-conjugating enzyme]-L-cysteine + N(6)-ubiquitinyl-[acceptor protein]-L-lysine.
  Regulation: In oocytes and preimplantation embryos, E3 ubiquitin-protein ligase activity is inhibited by cytoplasmic lattices, which trap UHRF1 in a compact autoinhibited conformation.
  Location: Nucleus. Chromosome
  Evidence for the pathway: by similarity
Member: von Hippel-Lindau disease tumor suppressor, gene Vhl, UniProt Q64259
  Location: Cytoplasm. Cell membrane; Peripheral membrane protein. Endoplasmic reticulum. Nucleus
  Function: Involved in the ubiquitination and subsequent proteasomal degradation via the von Hippel-Lindau ubiquitination complex. Seems to act as a target recruitment subunit in the E3 ubiquitin ligase complex and recruits hydroxylated hypoxia-inducible factor (HIF) under normoxic conditions. Involved in transcriptional repression through interaction with HIF1A, HIF1AN and histone deacetylases. Ubiquitinates, in an oxygen-responsive manner, ADRB2. Acts as a negative regulator of mTORC1 by promoting ubiquitination and degradation of RPTOR.
  Evidence for the pathway: by similarity
